O-phospho-L-serine:tRNA(Cys) ligase (AMP-forming)
KEGG reaction R08576

## Equation
O-Phospho-L-serine + tRNA(Cys) + ATP <=> O-Phosphoseryl-tRNA(Cys) + Diphosphate + AMP

## Compounds
- ATP (C00002, C10H16N5O13P3)
- Diphosphate (C00013, H4P2O7)
- AMP (C00020, C10H14N5O7P)
- O-Phospho-L-serine (C01005, C3H8NO6P)
- tRNA(Cys) (C01639)
- O-Phosphoseryl-tRNA(Cys) (C17022, C13H23NO15P2R2(C5H8O6PR)n)

## Substrate-product pairs
- tRNA(Cys) / O-Phosphoseryl-tRNA(Cys) (RC00055)
- O-Phospho-L-serine / O-Phosphoseryl-tRNA(Cys) (RC00523)

## Pathways
- Aminoacyl-tRNA biosynthesis (map00970)

## Enzymes
- O-phospho-L-serine---tRNA ligase (EC 6.1.1.27)

## Orthologs
- O-phosphoseryl-tRNA synthetase (sepRS, K07587)

## Comment
- O-phosphoseryl-tRNA synthetase

## Cross-references
- RHEA: 25681
